MNXR199836: reaction in the MetaNetX namespace

Reaction: S-adenosyl-L-homocysteine + hyosamine + H(+) = S-adenosyl-L-methionine + 2-deoxystreptamine
Mass and charge balanced.
Compounds:
- S-adenosyl-L-homocysteine (MNXM1102167; chebi:57856), C14H20N6O5S, charge 0, SMILES NC1=NC=NC2=C1N=CN2[C@@H]1O[C@H](CSCC[C@H]([NH3+])C(=O)[O-])[C@@H](O)[C@H]1O
- hyosamine (MNXM1559738; metacycM:CPD-25589), C7H18N2O3, charge 2, SMILES C[NH2+][C@H]1C[C@@H]([NH3+])[C@H](O)[C@@H](O)[C@@H]1O
- H(+) (MNXM1; mnx:PROTON), H, charge 1, SMILES [H+]
- S-adenosyl-L-methionine (MNXM1363767; chebi:59789), C15H23N6O5S, charge 1, SMILES C[S+](CC[C@H]([NH3+])C(=O)[O-])C[C@H]1O[C@@H](N2C=NC3=C2N=CN=C3N)[C@H](O)[C@@H]1O
- 2-deoxystreptamine (MNXM6702; chebi:65069), C6H16N2O3, charge 2, SMILES [NH3+][C@@H]1C[C@H]([NH3+])[C@@H](O)[C@H](O)[C@H]1O
EC numbers: 2.1.1

The same reaction in each source database:
- MetaCyc RXN-23148: S-adenosyl-L-methionine + 2-deoxystreptamine => hyosamine + S-adenosyl-L-homocysteine + H+
